A pathway curated in 4 organisms.

Sub-pathway: 2-(alpha-D-mannosyl)-D-glycerate from GDP-alpha-D-mannose (MPG route)
Step 1 of 2:
- Mannosyl-3-phosphoglycerate synthase (EC 2.4.1.217), 4 proteins: (2R)-3-phosphoglycerate + GDP-alpha-D-mannose = 2-O-(alpha-D-mannosyl)-3-phosphoglycerate + GDP + H(+)
Step 2 of 2:
- Mannosyl-3-phosphoglycerate phosphatase (EC 3.1.3.70), 4 proteins: 2-O-(alpha-D-mannosyl)-3-phosphoglycerate + H2O = (2R)-2-O-(alpha-D-mannosyl)-glycerate + phosphate

Pathway: 2-(alpha-D-mannosyl)-D-glycerate biosynthesis (carbohydrate biosynthesis).
